Curated chemical-gene interactions, Comparative Toxicogenomics Database
Organism: Mus musculus

The compound results in increased expression of mRNA:
- Adipoq, Cebpa, Fas, Ldlr, Pparg, Srebf1 (PMID 20564506)
- Slc17a6 (PMID 18155072)

The compound results in increased expression of protein:
- Cebpa, Pparg, Srebf1 (PMID 20564506)
- Fos (PMID 28272498)
- Slc17a6 (PMID 18155072)

Interactions in context:
- ABCB1A protein affects the susceptibility to the compound (PMID 15502009)
- ABCB1A protein results in increased export of the compound (PMID 16118767)
- ABCB1A protein results in increased transport of the compound (PMID 22691713)
- ABCB1B protein affects the susceptibility to the compound (PMID 15502009)
- Berberine inhibits the reaction [the compound results in increased expression of ADIPOQ mRNA] (PMID 20564506)
- Berberine inhibits the reaction [the compound results in increased expression of CEBPA mRNA] (PMID 20564506)
- Berberine inhibits the reaction [the compound results in increased expression of CEBPA protein] (PMID 20564506)
- CHRM4 affects the susceptibility to the compound (PMID 21269601)
- the compound inhibits the reaction [Toluene promotes the reaction [4-iodo-2,5-dimethoxyphenylisopropylamine results in increased expression of EGR2 protein]] (PMID 32980479)
- Berberine inhibits the reaction [the compound results in increased expression of FAS mRNA] (PMID 20564506)
- Dronabinol inhibits the reaction [the compound results in increased expression of FOS protein] (PMID 28272498)
- the compound inhibits the reaction [Toluene promotes the reaction [4-iodo-2,5-dimethoxyphenylisopropylamine results in increased expression of FOS protein]] (PMID 32980479)
- Berberine inhibits the reaction [the compound results in increased expression of LDLR mRNA] (PMID 20564506)
- Berberine inhibits the reaction [the compound results in increased expression of PPARG mRNA] (PMID 20564506)
- Berberine inhibits the reaction [the compound results in increased expression of PPARG protein] (PMID 20564506)
- Berberine inhibits the reaction [the compound results in increased expression of SREBF1 mRNA] (PMID 20564506)
- Berberine inhibits the reaction [the compound results in increased expression of SREBF1 protein] (PMID 20564506)

Effects on cell and tissue processes:
- Berberine inhibits the reaction [the compound results in increased adipose tissue development], in 3T3-L1 Cells (PMID 20564506)
- the compound results in increased adipose tissue development, in 3T3-L1 Cells (PMID 20564506)
- [the compound results in increased adipose tissue development] which results in increased expression of ADIPOQ, in 3T3-L1 Cells (PMID 20564506)
- [the compound results in increased adipose tissue development] which results in increased expression of CEBPA, in 3T3-L1 Cells (PMID 20564506)
- [the compound results in increased adipose tissue development] which results in increased expression of LDLR, in 3T3-L1 Cells (PMID 20564506)
- [the compound results in increased adipose tissue development] which results in increased expression of PPARG, in 3T3-L1 Cells (PMID 20564506)
- [the compound results in increased adipose tissue development] which results in increased expression of SREBF1, in 3T3-L1 Cells (PMID 20564506)
- Dronabinol inhibits the reaction [the compound results in decreased locomotion involved in locomotory behavior] (PMID 28272498)
- the compound results in decreased locomotion involved in locomotory behavior (PMID 28272498)
- the compound inhibits the reaction [Toluene results in decreased memory] (PMID 32980479)
- the compound inhibits the reaction [4-iodo-2,5-dimethoxyphenylisopropylamine results in increased multicellular organismal movement], in Head (PMID 32980479)
- the compound inhibits the reaction [Toluene affects the reaction [4-iodo-2,5-dimethoxyphenylisopropylamine affects neuronal signal transduction]], in Prefrontal Cortex (PMID 32980479)
- Dronabinol inhibits the reaction [the compound results in increased prepulse inhibition] (PMID 28272498)
- the compound results in increased prepulse inhibition (PMID 28272498)
- the compound inhibits the reaction [Toluene affects social behavior] (PMID 32980479)
- the compound results in decreased startle response (PMID 28272498)
- [Dronabinol results in increased xenobiotic transport across blood-brain barrier] which results in decreased abundance of the compound, in Brain (PMID 28272498)
- [Dronabinol results in increased xenobiotic transport across blood-brain barrier] which results in increased abundance of the compound, in Plasma (PMID 28272498)

Compound: Risperidone (MeSH D018967)
